Pathway: melanin biosynthesis
Organism: Carassius auratus (Goldfish)

Class: Pigment biosynthesis

Member: 5,6-dihydroxyindole-2-carboxylic acid oxidase, gene tyrp1, UniProt P55028, EC 1.14.18.-
  2 5,6-dihydroxyindole-2-carboxylate + O2 => 2 indole-5,6-quinone-2-carboxylate + 2 H2O [RHEA:68388]
  Cofactors: Cu(2+), Zn(2+)
  Location: Melanosome membrane; Single-pass type I membrane protein
  Evidence for the pathway: by similarity
